MNXR110909: phenylacetyl-CoA:quinone oxidoreductase

Reaction: phenylacetyl-CoA + 2 Quinone + H2O = phenylglyoxylyl-CoA + 2 a quinol
Not balanced or not checked.
EC numbers: 1.17.5.1 (phenylacetyl-CoA dehydrogenase)

The same reaction in each source database:
- KEGG R07222 (phenylacetyl-CoA:quinone oxidoreductase): Phenylacetyl-CoA + H2O + 2 Quinone <=> Phenylglyoxylyl-CoA + 2 Hydroquinone
